2,3-Dihydroxybenzoate (cpd00168) in ModelSEED biochemistry

formula C7H5O4, charge -1, mass 153.0; SMILES O=C([O-])c1cccc(O)c1O; InChIKey GLDQAMYCGOIJDV-UHFFFAOYSA-M

Synonyms: 2,3-Dihydroxybenzoic acid; 2,3-dihydroxybenzoic acid; 2-pyrocatechuate; 3-hydroxysalicylate; catechol-3-carboxylate

KEGG C00196; MetaCyc 2-3-DIHYDROXYBENZOATE; ChEBI 36654; BiGG 23dhb

Formed in:
- NADPH + O2 + 2 H+ + Anthranilate => NADP + NH3 + 2,3-Dihydroxybenzoate (rxn00722, EC 1.14.13.35)
- NAD + 2,3-Dihydroxy-2,3-dihydrobenzoate => NADH + H+ + 2,3-Dihydroxybenzoate (rxn01094, EC 1.3.1.28)
- O2 + 3-Hydroxybenzoate + AH2 <=> H2O + 2,3-Dihydroxybenzoate + A (rxn06014, EC 1.14.99.23)
- H2O + 2,3-dihydroxybenzoylserine <=> L-Serine + 2,3-Dihydroxybenzoate (rxn08328)
- O2 + 3-Hydroxybenzoate + Donor-H2 <=> H2O + 2,3-Dihydroxybenzoate + Acceptor (rxn17755, EC 1.14.99.23)
- 7 H2O + Vibriobactin => H+ + 2 L-Threonine + 3 2,3-Dihydroxybenzoate + Bis(3-aminopropyl)amine (rxn21287)
- H2O + 2-hydroxy-6-oxo-6-(2,3-dihydroxyphenyl)-hexa-2,4-dienoate => H+ + 2,3-Dihydroxybenzoate + 2-keto-4-pentenoate (rxn23440, EC 3.7.1.8)
- NAD + 2,3-Dihydro-2,3-dihydroxybenzoate <=> NADH + H+ + 2,3-Dihydroxybenzoate (rxn30008, EC 1.3.1.28)
- H2O + 2-hydroxy-6-oxo-6-(2,3-dihydroxyphenyl)-hexa-2,4-dienoate => H+ + 2,3-Dihydroxybenzoate + (2Z)-2-hydroxypenta-2,4-dienoate (rxn41458, EC 3.7.1.8)
- H2O + O2 + 3,5-dihydroxy-1,4-naphthoquinol => Pyruvate + 2 H+ + 2,3-Dihydroxybenzoate (rxn48538)
- O2 + 2 H+ + 3-Hydroxybenzoate + Donor-H2 <=> H2O + 2,3-Dihydroxybenzoate + Sulfur-Acceptors (rxn48889)
- NADH + O2 + H+ + SALC => H2O + NAD + 2,3-Dihydroxybenzoate (rxn53204)
- NAD + 5,6-dihydroxycyclohexa-1,3-diene carboxylate => NADH + H+ + 2,3-Dihydroxybenzoate (rxn57371)
Consumed in:
- H+ + 2,3-Dihydroxybenzoate => CO2 + Catechol (rxn00592, EC 4.1.1.46)
- ATP + H+ + 2,3-Dihydroxybenzoate <=> PPi + (2,3-Dihydroxybenzoyl)adenylate (rxn01093, EC 2.7.7.58)
- O2 + 2,3-Dihydroxybenzoate => 2 H+ + 2-Carboxy-cis,cis-muconate (rxn01095, EC 1.13.11.28)
- O2 + 2,3-Dihydroxybenzoate => H+ + 3-Carboxy-2-hydroxymuconate semialdehyde (rxn01096, EC 1.13.11.14)
- ATP + L-Serine + 2,3-Dihydroxybenzoate <=> ADP + Phosphate + H+ + 2,3-Dihydroxy-N-benzoyl-L-serine (rxn01097, EC 6.3.2.14)
- ATP + L-Serine + 2,3-Dihydroxybenzoate <=> PPi + AMP + H+ + 2,3-Dihydroxy-N-benzoyl-L-serine (rxn01098, EC 6.3.2.14)
- ATP + L-Serine + 2,3-Dihydroxybenzoate <=> 2,3-Dihydroxy-N-benzoyl-L-serine + Products of ATP breakdown (rxn07459, EC 6.3.2.14)
- 6 ATP + 3 L-Serine + 3 2,3-Dihydroxybenzoate <=> 6 PPi + 6 AMP + 3 H+ + Enterobactin (rxn19672, EC 6.3.2.14)
- NADH + O2 + 2 H+ + 2,3-Dihydroxybenzoate => H2O + NAD + CO2 + Pyrogallol (rxn23441, EC 1.14.13.-)
- 6 ATP + 3 Glycine + 3 L-Threonine + 3 2,3-Dihydroxybenzoate <=> 3 H2O + 6 PPi + 6 AMP + 3 H+ + Corynebactin (rxn25527)
- O2 + 2,3-Dihydroxybenzoate => 2 H+ + 2-carboxymuconate (rxn26033)
- ATP + 2,3-Dihydroxybenzoate + ENTB-CPLX <=> PPi + AMP + CPLX0-7849 (rxn28744, EC 2.5.1.-)
- ATP + 2,3-Dihydroxybenzoate + ACP <=> PPi + AMP + H+ + 2,3-dihydroxybenzoate-VibB (rxn44241, EC 6.2.1.ac)
- ATP + 2,3-Dihydroxybenzoate + holo-[aryl-carrier protein] <=> PPi + AMP + 2,3-dihydroxybenzoyl-[aryl-carrier protein] (rxn55102)
- ATP + 2,3-Dihydroxybenzoate + a holo-[MxcF aryl-carrier protein] <=> PPi + AMP (rxn58338)